MNXR206891: reaction in the MetaNetX namespace

Reaction: (4R)-hydroxysphinganine 1-phosphate (MNXM1104415) + ADP (MNXM40333) = 2-Amino-1,3,4-octadecanetriol (MNXM1370041) + ATP (MNXM3)
Mass and charge balanced.
Compounds:
- (4R)-hydroxysphinganine 1-phosphate (MNXM1104415; chebi:64795), C18H39NO6P, charge -1, SMILES CCCCCCCCCCCCCC[C@@H](O)[C@@H](O)[C@@H]([NH3+])COP(=O)([O-])[O-]
- ADP (MNXM40333; chebi:456216), C10H12N5O10P2, charge -3, SMILES NC1=NC=NC2=C1N=CN2[C@@H]1O[C@H](COP(=O)([O-])OP(=O)([O-])[O-])[C@@H](O)[C@H]1O
- 2-Amino-1,3,4-octadecanetriol (MNXM1370041; chebi:177499), C18H39NO3, charge 0, SMILES CCCCCCCCCCCCCCC(O)C(O)C(N)CO
- ATP (MNXM3; chebi:30616), C10H12N5O13P3, charge -4, SMILES NC1=NC=NC2=C1N=CN2[C@@H]1O[C@H](COP(=O)([O-])OP(=O)([O-])OP(=O)([O-])[O-])[C@@H](O)[C@H]1O

The same reaction in each source database:
- VMH SPHK11: ATP + Phytosphingosine => h + ADP + Phytosphingosine-1-Phosphate
